Reaction: H(+) (MNXM1) + W-carboxy leukotriene B4 (MNXM22450) + H2O (WATER) = 20-trihydroxy-leukotriene-B4 (MNXM734723)
Mass and charge balanced.
Compounds:
- H(+) (MNXM1; mnx:PROTON), H, charge 1, SMILES [H+]
- W-carboxy leukotriene B4 (MNXM22450; biggM:leuktrB4wcooh), C20H28O6, charge -2, SMILES O=C([O-])CCCC/C=C\C[C@@H](O)/C=C/C=C/C=C\[C@@H](O)CCCC(=O)[O-]
- H2O (WATER; mnx:WATER), H2O, charge 0, SMILES [H]O[H]
- 20-trihydroxy-leukotriene-B4 (MNXM734723; biggM:CE3554), C20H31O7, charge -1, SMILES O=C([O-])CCC[C@@H](O)/C=C\C=C\C=C\[C@@H](O)C/C=C\CCCCC(O)(O)O

The same reaction in each source database:
- BiGG: 20-trihydroxy-leukotriene-B4 = H2O H2O + H+ + W-carboxy leukotriene B4
- VMH: Water + h + w-carboxy leukotriene B4 => 20-trihydroxy-leukotriene-B4

Names: RE3016

Source identifiers: BiGG RE3016R, VMH RE3016R
MetaNetX MNXR103770
